# OAZ1
Organism: Homo sapiens

Complexes listed under this subunit:
1. AZIN1 x2, OAZ1 x2 [PDB, hu.MAP3; PDB:4zgz]